Automatic matches of the figure's words to Homo sapiens gene names (unchecked): NOX4, SIRT1, PPARA, SMAD3

Caption: Mechanisms of exercise modulation of renal fibrosis. Exercise exerts its beneficial effects on renal fibrosis through various mechanisms: Exercise suppresses NOX4-dependent ROS production in the kidney, thereby inhibiting the NF-κB/NLPR3 inflammasome pathway, or by targeting Sirt1, which ultimately ameliorates renal fibrosis associated with diabetic nephropathy. Exercise inhibits the TGF-β/Smad pathway or reduces Ang II content, diminishes AT1R and Ang II binding, and inhibits the Ang II-AT1R-TGF-β pathway. These actions contribute to the mitigation of renal fibrosis development in hypertensive conditions. In aging kidneys, exercise improves renal fibrosis by inhibiting the TGF-β1/TAK1/MKK3/p38 MAPK signaling pathway, enhancing autophagy activity, and delaying the epithelial–mesenchymal transition, or activating PPAR α to reduce oxidative stress, inflammation, and lipid accumulation by inhibiting the expression of miR-21 and miR-34a. TGF-β1: transforming growth factor-β1; TAK1: transforming growth factor-β (TGF-β)-activated kinase 1; MKK3: mitogen-activated protein kinase (MAPK) kinase; p38MAPK: p38 mitogen-activated protein kinase; NOX4: NADPH oxidase 4; ROS: reactive oxygen species; NF-κB: nuclear factor kappa-B; NLPR3: NOD-like receptor thermal protein domain associated protein 3; AngⅡ: angiotensin II; AT1R: Ang II-angiotensin II type I receptor; α-SMA: α-smooth muscle actin; CTGF: connective tissue growth factor; Sirt1: silent information regulator 1; H2S: hydrogen sulfide; PGC-1α: peroxisome proliferator-activated receptor gamma coactivator 1-α; miR-21: microRNA-21; miR-34a: microRNA-34a. Created with Figdraw (www.figdraw.com), license ID: TRPRT70cb4
Paper: Physical Exercise: A Promising Treatment Against Organ Fibrosis. Xiaojie Ma, et al. Int J Mol Sci. 2025 Jan;26(1). PMC11720236, F3
Pathway figure: Exercise modulation of renal fibrosis
